RHEA:18885: GDP-L-fucose synthase

Enzyme classification: EC 1.1.1.271, GDP-L-fucose synthase
Equation: GDP-beta-L-fucose + NADP(+) = GDP-4-dehydro-alpha-D-rhamnose + NADPH + H(+)
Left side:
- GDP-beta-L-fucose [GDP-β-L-fucose(2−)]: CHEBI:57273; formula C16H23N5O15P2, charge -2; SMILES C[C@@H]1O[C@H](OP(=O)([O-])OP(=O)([O-])OC[C@H]2O[C@@H](n3cnc4c(=O)[nH]c(N)nc43)[C@H](O)[C@@H]2O)[C@@H](O)[C@H](O)[C@@H]1O
- NADP(+) [NADP(3−)]: CHEBI:58349; formula C21H25N7O17P3, charge -3; SMILES NC(=O)c1ccc[n+]([C@@H]2O[C@H](COP(=O)([O-])OP(=O)([O-])OC[C@H]3O[C@@H](n4cnc5c(N)ncnc54)[C@H](OP(=O)([O-])[O-])[C@@H]3O)[C@@H](O)[C@H]2O)c1
Right side:
- GDP-4-dehydro-alpha-D-rhamnose [GDP-4-dehydro-6-deoxy-α-D-mannose(2−)]: CHEBI:57964; formula C16H21N5O15P2, charge -2; SMILES C[C@H]1O[C@H](OP(=O)([O-])OP(=O)([O-])OC[C@H]2O[C@@H](n3cnc4c(=O)[nH]c(N)nc43)[C@H](O)[C@@H]2O)[C@@H](O)[C@@H](O)C1=O
- NADPH [NADPH(4−)]: CHEBI:57783; formula C21H26N7O17P3, charge -4; SMILES NC(=O)C1=CN([C@@H]2O[C@H](COP(=O)([O-])OP(=O)([O-])OC[C@H]3O[C@@H](n4cnc5c(N)ncnc54)[C@H](OP(=O)([O-])[O-])[C@@H]3O)[C@@H](O)[C@H]2O)C=CC1
- H(+) [hydron]: CHEBI:15378; formula H, charge 1; SMILES [H+]
Reaction SMILES (left to right): C[C@@H]1O[C@H](OP(=O)([O-])OP(=O)([O-])OC[C@H]2O[C@@H](N3/C=N\C4=C3N=C(N)NC4=O)[C@H](O)[C@@H]2O)[C@@H](O)[C@H](O)[C@@H]1O.NC(=O)C1=CC=C[N+]([C@@H]2O[C@H](COP(=O)([O-])OP(=O)([O-])OC[C@H]3O[C@@H](N4C=NC5=C4N=CN=C5N)[C@H](OP(=O)([O-])[O-])[C@@H]3O)[C@@H](O)[C@H]2O)=C1>>C[C@H]1O[C@H](OP(=O)([O-])OP(=O)([O-])OC[C@H]2O[C@@H](N3C=NC4=C3N=C(N)NC4=O)[C@H](O)[C@@H]2O)[C@@H](O)[C@@H](O)C1=O.NC(=O)C1=CN([C@@H]2O[C@H](COP(=O)([O-])OP(=O)([O-])OC[C@H]3O[C@@H](N4C=NC5=C4N=CN=C5N)[C@H](OP(=O)([O-])[O-])[C@@H]3O)[C@@H](O)[C@H]2O)C=CC1.[H+]
Status: approved, chemically balanced.
Gene Ontology function: GO:0050577 GDP-L-fucose synthase activity
Cross-references: EcoCyc 1.1.1.271-RXN; MetaCyc 1.1.1.271-RXN; KEGG R05692
Comment: Multistep reaction: RHEA:86459 + RHEA:86463

Enzymes curated in Swiss-Prot (14 proteins, 12 organisms):
- Arabidopsis thaliana (Mouse-ear cress): GER1, GDP-L-fucose synthase 1 (O49213; experimental; PMID:10758496); GER2, Putative GDP-L-fucose synthase 2 (Q9LMU0; experimental; PMID:16650000)
- Caenorhabditis elegans: ger-1, GDP-L-fucose synthase (G5EER4; experimental; PMID:16650000)
- Escherichia coli (strain K12): fcl, GDP-L-fucose synthase (P32055; experimental; PMID:10480878, PMID:11021971, PMID:9473059)
- Homo sapiens (Human): GFUS, GDP-L-fucose synthase (Q13630; experimental; PMID:8910301)
- Azorhizobium caulinodans (strain ATCC 43989 / DSM 5975 / JCM 20966 / LMG 6465 / NBRC 14845 / NCIMB 13405 / ORS 571): fcl, GDP-L-fucose synthase (P33217; by sequence model)
- Cricetulus griseus (Chinese hamster) (Cricetulus barabensis griseus): GFUS, GDP-L-fucose synthase (Q8K3X2; by similarity)
- Dictyostelium discoideum (Social amoeba): ger, GDP-L-fucose synthase (Q55C77; physiological direction right-to-left; curator inference; PMID:19614564)
- Drosophila melanogaster (Fruit fly): Gmer, Probable GDP-L-fucose synthase (Q9W1X8; physiological direction right-to-left; curator inference; PMID:16650000)
- Mus musculus (Mouse): Gfus, GDP-L-fucose synthase (P23591; by similarity)
- Oryza sativa subsp. japonica (Rice): Os06g0652400, Probable GDP-L-fucose synthase 1 (Q67WR2; by similarity); Os06g0652300, Putative GDP-L-fucose synthase 2 (Q67WR5; by similarity)
- Pongo abelii (Sumatran orangutan) (Pongo pygmaeus abelii): GFUS, GDP-L-fucose synthase (Q5RBE5; by similarity)
- Sinorhizobium fredii (strain NBRC 101917 / NGR234): fcl, GDP-L-fucose synthase (P55353; by sequence model)

Literature: PMID:10480878, PMID:10758496, PMID:9473059, PMID:16650000, PMID:3338988, PMID:11030750, PMID:9862812, PMID:11021971
